S-adenosyl-L-methionine biosynthesis in Alteromonas mediterranea (strain DSM 17117 / CIP 110805 / LMG 28347 / Deep ecotype)

Class: Amino-acid biosynthesis

Sub-pathway: S-adenosyl-L-methionine from L-methionine
Step 1 of 1: S-adenosylmethionine synthase, gene metK (MADE_1004340), UniProt B4RWC7, EC 2.5.1.6
  L-methionine + ATP + H2O = S-adenosyl-L-methionine + phosphate + diphosphate [RHEA:21080]
  Cofactors: Mg(2+), K(+)
  Location: Cytoplasm
  Function: Catalyzes the formation of S-adenosylmethionine (AdoMet) from methionine and ATP. The overall synthetic reaction is composed of two sequential steps, AdoMet formation and the subsequent tripolyphosphate hydrolysis which occurs prior to release of AdoMet from the enzyme.
  Evidence for the pathway: by sequence model
